DACT1 (dapper, antagonist of beta-catenin, homolog 1 (Xenopus laevis))
Signalling relations curated in SPIKE. Organism: Homo sapiens.

- Member of: DACTs (family)
- Downstream: DACT1 inhibits (-) LEF1. Zebrafish [Gao 2008, PMID 18936100]
- Interacts with: DVL1 [PMID 11941372, 17084360]; CSNK1E (IP) [PMID 21718540]; CSNK1D (IP) [PMID 21718540]